Normal cells rely on mitochondrial oxidative phosphorylation to meet their energy needs
Cancer: Mitochondrial Origins. George B. Stefano, et al. Med Sci Monit. 2015;21:3736-3739. PMC4671449, F1

Normal cells rely on mitochondrial oxidative phosphorylation to meet their energy needs. The majority of cancer cells depend on aerobic glycolysis, e.g., Warburg effect. The Warburg effect confers on these cells the ability to undergo glucose fermentation in the presence of adequate oxygen levels. Interestingly, in normal healthy invertebrates, e.g., Mytilus edulis, some tissues can respire via this “Warburg” pathway []. This further indicates that mitochondria exhibit biochemical and functional variation, including the capacity for aerobic glycolysis []. In this regard, M. edulis has been well studied [–]. Thus, when hypoxia gives way to anoxia, an additional metabolic pathway is employed [], allowing the animal to survive, especially since this animal is intertidal [,]. Further, the aerobic glycolysis hypothesis suggests most cancers rely on this pathway and, considering its origin or presence in simple animals, for example, mammalian cancers may represent a reversion to this low-energy – yielding pathway because its genomics are present in our cells.
